Organism: Plasmodium falciparum 3D7
Source: Malaria Parasite Metabolic Pathways (MPMP)

Proteins in the map:
- PF3D7_0113800: DBL containing protein, unknown function
- PF3D7_0504800
- PF3D7_0523400: DnaJ protein, putative
- PF3D7_0603600: at-rich interactive domain-containing protein, putative
- PF3D7_0628300: choline/ethanolaminephosphotransferase, putative
- PF3D7_0801800: mannose-6-phosphate isomerase, putative
- PF3D7_0807800: 26S proteasome regulatory subunit RPN10, putative
- PF3D7_0817300: conserved Plasmodium protein, unknown function, asparagine-rich antigen
- PF3D7_0912500: sap domain-containing protein
- PF3D7_1003600: inner membrane complex protein 1c, putative
- PF3D7_1119900: protein transport protein sec16, putative
- PF3D7_1120000: conserved Plasmodium protein, unknown function
- PF3D7_1126100: autophagy-related protein 7, putative
- PF3D7_1133200: conserved Plasmodium protein, unknown function
- PF3D7_1149400: Plasmodium exported protein, unknown function
- PF3D7_1205600: tetratricopeptide repeat protein, putative
- PF3D7_1226900: parasitophorous vacuolar protein 2
- PF3D7_1237200
- PF3D7_1240400: erythrocyte membrane protein 1, PfEMP1
- PF3D7_1303800: conserved Plasmodium protein, unknown function
- PF3D7_1324300: conserved Plasmodium membrane protein, unknown function
- PF3D7_1356100: conserved Plasmodium protein, unknown function
- PF3D7_1419400: conserved Plasmodium membrane protein, unknown function
- PF3D7_1462300: GTP-binding protein, putative

Pathway name: Proteins associated with placental parasites

Category: Morphology and Pathology > Morphological development of blood forms
